Reaction: H2O + XLLG <-> hydrolyzed XLLG (SABIO-RK)

Bacteroides ovatus: alpha-D-xyloside xylohydrolase (EC 3.2.1.177), BACOVA_02646 (A7LXT0). Source: A discrete genetic locus confers xyloglucan metabolism in select human gut Bacteroidetes (PMID 24463512).
  XLLG + H2O => hydrolyzed XLLG; rate law Michaelis-Menten; recombinant; pH 7.6, 37 °C; concentration(XLLG) 0 to 0.005 M, kcat/Km(XLLG) 8.2e+04 M^-1 s^-1, Km(XLLG) 0.000378 ± 7.5e-05 M, concentration(unknown compound) 2e-07 to 2e-06 M, kcat 31 ± 1.9 s^-1